One subsystem of iCstr1116FB23 (BioModels MODEL2304270004), a genome-scale metabolic model of Corynebacterium striatum: 466 reactions and 393 genes (part 3 of 3).

reaction | equation | compartment | EC | gene rule | PMID
Riboflavin synthase | 2 6,7-Dimethyl-8-(1-D-ribityl)lumazine + 2 H+ → 4-(1-D-Ribitylamino)-5-aminouracil + Riboflavin | default | 2.5.1.9 | I6I73_01725 | -
Riboflavin kinase | ATP + Riboflavin + H+ → ADP + FMN C17H19N4O9P | default | 2.7.1.26 | I6I73_12330 | -
Acid phosphatase (FMN) | FMN C17H19N4O9P + H2O → Phosphate + Riboflavin + 2 H+ | default | 3.1.3.102, 3.1.3.2 | I6I73_11285 or I6I73_03430 | -
FMN adenylyltransferase | ATP + FMN C17H19N4O9P + H+ → FAD + Diphosphate | default | 2.7.7.2 | I6I73_12330 | -
FMN reductase | FMN C17H19N4O9P + NADH → Reduced FMN + NAD+ + H+ | default | 1.5.1.-, 1.5.1.36, 1.5.1.39, 1.5.1.41, 1.5.1.42 | I6I73_07160 or I6I73_00770 | -
FMN reductase | FMN C17H19N4O9P + NADPH → Reduced FMN + NADP+ + H+ | default | 1.5.1.-, 1.5.1.38, 1.5.1.39 | I6I73_07160 | -
Ribulose 5-phosphate 3-epimerase | D-Ribulose 5-phosphate ⇌ D-Xylulose 5-phosphate | default | 5.1.3.1 | I6I73_01735 | -
Glutathione hydralase (periplasmic) | Reduced glutathione + H2O → Cys Gly + L-Glutamate | default | 3.4.19.13 | - | -
GTP cyclohydrolase II (25drapp) | GTP + 3 H2O → 2,5-Diamino-6-(ribosylamino)-4-(3H)-pyrimidinone 5'-phosphate + Formate + 2 H+ + Diphosphate | default | 3.5.4.25 | I6I73_01720 | -
Diaminohydroxyphosphoribosylaminopryrimidine deaminase (25drapp) | 2,5-Diamino-6-(ribosylamino)-4-(3H)-pyrimidinone 5'-phosphate + H2O + H+ → 5-Amino-6-(5'-phosphoribosylamino)uracil + Ammonium | default | 3.5.4.26 | I6I73_00570 or I6I73_01730 | -
5-amino-6-(5-phosphoribosylamino)uracil reductase | 5-Amino-6-(5'-phosphoribosylamino)uracil + H+ + NADPH → 5-Amino-6-(5'-phosphoribitylamino)uracil + NADP+ | default | 1.1.1.193 | I6I73_00570 or I6I73_01730 | -
Pyrimidine phosphatase | 5-Amino-6-(5'-phosphoribitylamino)uracil + H2O → 4-(1-D-Ribitylamino)-5-aminouracil + Phosphate | default | 3.1.3.-, 3.1.3.104 | I6I73_03430 | -
GTP diphosphokinase | ATP + GTP → AMP + Guanosine 3'-diphosphate 5'-triphosphate | default | 2.7.6.5 | I6I73_00715 | -
3-hydroxyadipyl-CoA dehydrogenase (NAD+) | (3S)-3-Hydroxyadipyl-CoA + NAD+ ⇌ H+ + NADH + 3-Oxoadipyl-CoA | default | 1.1.1.157, 1.1.1.35 | - | -
3-oxoadipyl-CoA thiolase | CoA + 3-Oxoadipyl-CoA → Acetyl-CoA + Succinyl-CoA | default | 2.3.1.16, 2.3.1.174 | I6I73_08325 | -
HCO3 equilibration reaction | CO2 + H2O ⇌ H+ + Bicarbonate | default | 4.2.1.1 | I6I73_09565 (can also be spontaneous) | -
Hexokinase (D-mannose:ATP) | ATP + D-Mannose → ADP + H+ + D-Mannose 6-phosphate | default | 2.7.1.1, 2.7.1.7 | - | -
Phosphomannomutase | D-Mannose 1-phosphate ⇌ D-Mannose 6-phosphate | default | 5.4.2.8 | I6I73_11215 or I6I73_04280 | -
Histidase r | L-Histidine → Ammonium + Urocanate | default | 4.3.1.3 | I6I73_02605 | -
Urocanase | H2O + Urocanate → 4-Imidazolone-5-propanoate | default | 4.2.1.49 | I6I73_02600 | -
Imidazolonepropionase | 4-Imidazolone-5-propanoate + H2O → N-Formimidoyl-L-glutamate | default | 3.5.2.7 | I6I73_02595 | -
Formimidoylglutamase | N-Formimidoyl-L-glutamate + H2O → Formamide + L-Glutamate | default | 3.5.3.8 | I6I73_02615 | -
FORAMD | Formamide + H2O → Formate + Ammonium | default | 3.5.1.49 | - | -
4-hydroxy-2-oxopentanoate aldolase | 4-Hydroxy-2-oxopentanoate → Acetaldehyde + Pyruvate | default | 4.1.2.n4, 4.1.3.39 | - | -
Hydroxypyruvate reductase (NADH) | H+ + Hydroxypyruvate + NADH → (R)-Glycerate + NAD+ | default | 1.1.1.26, 1.1.1.29, 1.1.1.81 | I6I73_10755 | -
Hydroxypyruvate reductase (NADPH) | H+ + Hydroxypyruvate + NADPH → (R)-Glycerate + NADP+ | default | 1.1.1.79, 1.1.1.81 | I6I73_10755 | -
Homoserine dehydrogenase (NADPH) | L-Homoserine + NADP+ ⇌ L-Aspartate 4-semialdehyde + H+ + NADPH | default | 1.1.1.3 | I6I73_02485 | -
Homoserine kinase | ATP + L-Homoserine → ADP + H+ + O-Phospho-L-homoserine | default | 2.7.1.39 | I6I73_02480 | -
Threonine synthase | H2O + O-Phospho-L-homoserine → Phosphate + L-Threonine | default | 4.2.3.1 | I6I73_11370 | -
L threonine kinase | ATP + L-Threonine → ADP + H+ + L-Threonine O-3-phosphate | default | 2.7.1.177 | I6I73_07665 | -
Threonine aldolase | L-Threonine → Acetaldehyde + Glycine | default | 4.1.2.48, 4.1.2.5 | I6I73_05235 | -
L-threonine dehydrogenase | NAD+ + L-Threonine → L-2-Amino-3-oxobutanoate + H+ + NADH | default | 1.1.1.103 | I6I73_06405 | -
L-threonine deaminase | L-Threonine → 2-Oxobutanoate + Ammonium | default | 4.3.1.19 | I6I73_11770 or I6I73_00265 | -
2-Oxobutanoate formate lyase | 2-Oxobutanoate + CoA → Formate + Propanoyl-CoA | default | 2.3.1.54 | I6I73_10115 or (I6I73_10115 and I6I73_10125) | -
Indole 3 pyruvate decarboxylase | H+ + Indolepyruvate ⇌ CO2 + Indole 3 acetaldehyde | default | 4.1.1.43, 4.1.1.74 | I6I73_06965 or I6I73_10830 | -
Aldehyde dehydrogenase (indole-3-acetaldehyde, NAD) | H2O + Indole 3 acetaldehyde + NAD+ → 2 H+ + Indole 3 acetate + NADH | default | 1.2.1.3 | I6I73_08100 or I6I73_09120 | -
Inosine hydrolase | H2O + Inosine → Hypoxanthine + D-Ribose | default | 3.2.2.1, 3.2.2.2, 3.2.2.8 | I6I73_01570 | -
Hypoxanthine phosphoribosyltransferase (Hypoxanthine) | Hypoxanthine + 5-Phospho-alpha-D-ribose 1-diphosphate → IMP + Diphosphate | default | 2.4.2.8 | I6I73_07240 or I6I73_09460 | -
IMP dehydrogenase | H2O + IMP + NAD+ → H+ + NADH + Xanthosine 5'-phosphate | default | 1.1.1.205 | I6I73_02020 or (I6I73_05270 and I6I73_05275) | -
Isopentenyl-diphosphate D-isomerase | Isopentenyl diphosphate ⇌ Dimethylallyl diphosphate | default | 5.3.3.2 | I6I73_10960 | -
Dimethylallyltranstransferase | Dimethylallyl diphosphate + Isopentenyl diphosphate → Geranyl diphosphate + Diphosphate | default | 2.5.1.1 | I6I73_11570 | -
Geranyltranstransferase | Geranyl diphosphate + Isopentenyl diphosphate → Farnesyl diphosphate + Diphosphate | default | 2.5.1.10 | I6I73_03100 | -
Farnesyltranstransferase | Farnesyl diphosphate + Isopentenyl diphosphate → Geranylgeranyl diphosphate + Diphosphate | default | 2.5.1.29 | I6I73_11570 | -
3-isopropylmalate dehydrogenase | 3-Carboxy-2-hydroxy-4-methylpentanoate + NAD+ → 3-Carboxy-4-methyl-2-oxopentanoate + H+ + NADH | default | 1.1.1.85 | I6I73_02025 | -
2-Oxo-4-methyl-3-carboxypentanoate decarboxylation | 3-Carboxy-4-methyl-2-oxopentanoate + H+ → 4-Methyl-2-oxopentanoate + CO2 | default | 1.1.1.85 | none (spontaneous) | -
3-isopropylmalate dehydratase | 3-Carboxy-2-hydroxy-4-methylpentanoate ⇌ 2-Isopropylmaleate + H2O | default | 4.2.1.33 | I6I73_01905 and I6I73_01910 | -
Lactaldehyde dehydrogenase | H2O + L-Lactaldehyde + NAD+ → 2 H+ + L-Lactate + NADH | default | 1.2.1.22 | I6I73_09120 | -
Mannose 1 phosphate guanylyltransferase | GTP + H+ + D-Mannose 1-phosphate → GDP-D-mannose + Diphosphate | default | 2.7.7.13 | I6I73_04300 | -
Mannose-1-phosphate guanylyltransferase (GDP) | GDP + H+ + D-Mannose 1-phosphate → GDP-D-mannose + Phosphate | default | 2.7.7.22 | I6I73_04300 | -
5-Methylcytosine aminohydrolase | 5-Methylcytosine + H2O + H+ → Ammonium + Thymine | default | 3.5.4.1 | I6I73_06895 | -
L-methionine-S-oxide reductase | L-Methionine Sulfoxide + Reduced thioredoxin → H2O + L-Methionine + Oxidized thioredoxin | default | 1.8.4.13, 1.8.4.14 | I6I73_07905 or I6I73_08535 or I6I73_08665 or (I6I73_07905 and I6I73_08665) or (I6I73_08535 and I6I73_08665) | -
Myo-inositol 1-phosphatase | H2O + 1D-myo-Inositol 1-phosphate → Myo-Inositol + Phosphate | default | 3.1.3.25 | I6I73_11865 or I6I73_00505 or I6I73_03750 | -
Myo-Inositol:oxygen oxidoreductase | Myo-Inositol + O2 ⇌ D-Glucuronate + H2O + H+ | default | 1.13.99.1 | - | -
NAD diphosphatase | H2O + NAD+ → AMP + 2 H+ + NMN | default | 3.6.1.22, 3.6.1.9 | I6I73_02180 or I6I73_04090 | -
Nicotinamide-nucleotide adenylyltransferase | ATP + H+ + NMN → NAD+ + Diphosphate | default | 2.7.7.1, 2.7.7.18 | I6I73_10785 | -
Nicotinamide-nucleotide amidase | H2O + NMN → Ammonium + Nicotinate D-ribonucleotide | default | 3.5.1.42 | I6I73_00045 | -
Nicotinate-nucleotide adenylyltransferase | ATP + H+ + Nicotinate D-ribonucleotide ⇌ Deamino-NAD+ + Diphosphate | default | 2.7.7.1, 2.7.7.18 | I6I73_10785 | -
Deamino-NAD+ nucleotidohydrolase | Deamino-NAD+ + H2O → AMP + 2 H+ + Nicotinate D-ribonucleotide | default | 3.6.1.22, 3.6.1.9 | I6I73_04090 | -
NAD synthase (nh3) | ATP + Deamino-NAD+ + Ammonium → AMP + H+ + NAD+ + Diphosphate | default | 6.3.1.5, 6.3.5.1 | I6I73_09985 | -
Nicotinamide ribonucleotide phosphohydrolase | H2O + NMN → Phosphate + N Ribosylnicotinamide | default | 3.1.3.-, 3.1.3.5 | - | -
NAD kinase | ATP + NAD+ → ADP + H+ + NADP+ | default | 2.7.1.23 | I6I73_01100 | -
Nucleoside-diphosphate kinase (ATP:GDP) | ATP + GDP ⇌ ADP + GTP | default | 2.7.4.6 | I6I73_10695 | -
Nucleoside-diphosphate kinase (ATP:UDP) | ATP + UDP ⇌ ADP + UTP | default | 2.7.4.6 | I6I73_10695 | -
CTP synthase  NH3 | ATP + Ammonium + UTP → ADP + CTP + 2 H+ + Phosphate | default | 6.3.4.2 | I6I73_11390 | -
Nucleoside triphosphate pyrophosphorylase (utp) | H2O + UTP → H+ + Diphosphate + UMP | default | 3.6.1.8, 3.6.1.9 | I6I73_03180 or I6I73_04775 | -
5'-nucleotidase (UMP) | H2O + UMP → Phosphate + Uridine | default | 3.1.3.5 | I6I73_07715 or I6I73_11245 | -
Uridine hydrolase | H2O + Uridine → D-Ribose + Uracil | default | 3.2.2.3 | I6I73_12335 | -
Uracil phosphoribosyltransferase | 5-Phospho-alpha-D-ribose 1-diphosphate + Uracil → Diphosphate + UMP | default | 2.4.2.9 | I6I73_01810 or I6I73_04875 | -
UMP kinase | ATP + UMP ⇌ ADP + UDP | default | 2.7.4.14, 2.7.4.22, 2.7.4.4 | I6I73_12170 and I6I73_01150 | -
Ribonucleoside triphosphate reductase  UTP | Reduced thioredoxin + UTP → DUTP + H2O + Oxidized thioredoxin | default | 1.17.4.2 | I6I73_10005 or I6I73_05740 | -
Nicotinamidase | H2O + Nicotinamide → Nicotinate + Ammonium | default | 3.5.1.19 | I6I73_10210 | -
Nucleotide phosphatase | H+ + Nicotinate + Alpha-D-Ribose 1-phosphate → Nicotinate D-ribonucleoside + Phosphate | default | 2.4.2.1 | - | -
5'-nucleotidase (CMP) | CMP + H2O → Cytidine + Phosphate | default | 3.1.3.5, 3.1.3.91 | I6I73_11245 | -
Cytidine hydrolase | Cytidine + H2O → Cytosine + D-Ribose | default | 3.2.2.3, 3.2.2.8 | I6I73_12335 | -
Cytosine deaminase | Cytosine + H2O + H+ → Ammonium + Uracil | default | 3.5.4.1 | I6I73_06895 | -
5'-nucleotidase (AMP) | AMP + H2O → Adenosine + Phosphate | default | 3.1.3.5 | I6I73_11245 | -
Adenosine kinase | Adenosine + ATP → ADP + AMP + H+ | default | 2.7.1.20, 2.7.1.74 | - | -
Nucleoside-triphosphatase (ATP) | ATP + H2O → ADP + H+ + Phosphate | default | 3.6.1.15, 3.6.1.3, 3.6.1.5, 3.6.1.8, 3.6.3.1, 3.6.3.10, 3.6.3.11, 3.6.3.12, 3.6.3.14, 3.6.3.15, 3.6.3.16, 3.6.3.17, 3.6.3.18, 3.6.3.19, 3.6.3.2, 3.6.3.20, 3.6.3.21, 3.6.3.22, 3.6.3.23, 3.6.3.24, 3.6.3.25, 3.6.3.26, 3.6.3.27, 3.6.3.28, 3.6.3.29, 3.6.3.3, 3.6.3.30, 3.6.3.31, 3.6.3.32, 3.6.3.33, 3.6.3.34, 3.6.3.35, 3.6.3.36, 3.6.3.37, 3.6.3.38, 3.6.3.39, 3.6.3.4, 3.6.3.40, 3.6.3.41, 3.6.3.42, 3.6.3.43, 3.6.3.44, 3.6.3.46, 3.6.3.47, 3.6.3.48, 3.6.3.49, 3.6.3.5, 3.6.3.50, 3.6.3.51, 3.6.3.52, 3.6.3.53, 3.6.3.54, 3.6.3.6, 3.6.3.7, 3.6.3.8, 3.6.3.9, 3.6.4.1, 3.6.4.10, 3.6.4.11, 3.6.4.12, 3.6.4.13, 3.6.4.2, 3.6.4.3, 3.6.4.4, 3.6.4.5, 3.6.4.6, 3.6.4.7, 3.6.4.8, 3.6.4.9 | I6I73_09100 or I6I73_04170 | -
Nucleoside-triphosphatase (ITP) | H2O + ITP → H+ + IDP + Phosphate | default | 3.6.1.5 | I6I73_04170 | -
Nucleoside-triphosphatase (GTP) | GTP + H2O → GDP + H+ + Phosphate | default | 3.6.1.15, 3.6.1.5, 3.6.5.1, 3.6.5.2, 3.6.5.3, 3.6.5.4, 3.6.5.5, 3.6.5.6 | I6I73_00155 or I6I73_02865 or I6I73_02950 or I6I73_02975 or I6I73_04170 or I6I73_05725 or (I6I73_02830 and I6I73_03300 and I6I73_05720) | -
Nucleoside triphosphate pyrophosphorylase (xtp) | H2O + XTP → H+ + Diphosphate + Xanthosine 5'-phosphate | default | 3.6.1.-, 3.6.1.66 | I6I73_10090 | -
Nucleoside triphosphate pyrophosphorylase (gtp) | GTP + H2O → GMP + H+ + Diphosphate | default | 3.6.1.-, 3.6.1.8, 3.6.1.9 | I6I73_07330 or I6I73_03180 | -
Nucleoside triphosphate pyrophosphorylase (atp) | ATP + H2O → AMP + H+ + Diphosphate | default | 3.6.1.8, 3.6.1.9 | I6I73_03180 | -
Nucleoside triphosphate pyrophosphorylase (itp) | H2O + ITP → H+ + IMP + Diphosphate | default | 3.6.1.-, 3.6.1.8, 3.6.1.9 | I6I73_10090 | -
2-oxo-hept-3-ene-1,7-dioate hydratase | 2-Oxohept-3-ene-1,7-dioate + H2O → 2,4-Dihydroxyhept-2-enedioate | default | 4.2.1.- | I6I73_08065 | -
2,4-dihydroxyhept-2-ene-1,7-dioic acid aldolase | 2,4-Dihydroxyhept-2-enedioate → Pyruvate + Succinic semialdehyde | default | 4.1.2.52 | I6I73_08070 | -
Orotidine-5'-phosphate decarboxylase | H+ + Orotidine 5'-phosphate → CO2 + UMP | default | 4.1.1.23 | I6I73_01785 | -
Orotate phosphoribosyltransferase | Orotidine 5'-phosphate + Diphosphate ⇌ Orotate + 5-Phospho-alpha-D-ribose 1-diphosphate | default | 2.4.2.10 | I6I73_09185 | -
ATP phosphoribosyltransferase | ATP + 5-Phospho-alpha-D-ribose 1-diphosphate + 6 H+ → Diphosphate + 1-(5-Phosphoribosyl)-ATP | default | 2.4.2.17 | I6I73_01420 | -
Phosphoribosyl-ATP pyrophosphatase | H2O + 1-(5-Phosphoribosyl)-ATP → 7 H+ + Diphosphate + 1-(5-Phosphoribosyl)-AMP | default | 3.6.1.31 | I6I73_01425 | -
Phosphoribosyl-AMP cyclohydrolase | H2O + 1-(5-Phosphoribosyl)-AMP → 1-(5-Phosphoribosyl)-5-[(5-phosphoribosylamino)methylideneamino]imidazole-4-carboxamide | default | 3.5.4.19 | I6I73_11875 | -
1-(5-phosphoribosyl)-5-[(5-phosphoribosylamino)methylideneamino)imidazole-4-carboxamide isomerase | 1-(5-Phosphoribosyl)-5-[(5-phosphoribosylamino)methylideneamino]imidazole-4-carboxamide ⇌ 5-[(5-phospho-1-deoxyribulos-1-ylamino)methylideneamino]-1-(5-phosphoribosyl)imidazole-4-carboxamide | default | 5.3.1.16 | I6I73_11860 | -
Guanine phosphoribosyltransferase | Guanine + 5-Phospho-alpha-D-ribose 1-diphosphate → GMP + Diphosphate | default | 2.4.2.22, 2.4.2.7, 2.4.2.8 | I6I73_07240 or I6I73_09460 | -
Xanthine phosphoribosyltransferase | 5-Phospho-alpha-D-ribose 1-diphosphate + Xanthine → Diphosphate + Xanthosine 5'-phosphate | default | 2.4.2.22, 2.4.2.8 | I6I73_07240 or I6I73_09460 | -
Phosphoglucosamine mutase | D-Glucosamine 1-phosphate ⇌ D-Glucosamine 6-phosphate | default | 5.4.2.10 | I6I73_05380 | -
6-phosphogluconolactonase | 6-phospho-D-glucono-1,5-lactone + H2O → 6-Phospho-D-gluconate + H+ | default | 3.1.1.31 | I6I73_01665 | -
Guanosine-3',5'-bis(diphosphate) 3'-diphosphatase | H2O + Guanosine 3',5'-bis(diphosphate) → GDP + Diphosphate + H+ | default | 3.1.7.2 | I6I73_01920 | -
Pyridoxal 5-phosphate phosphatase | H2O + Pyridoxal 5'-phosphate → Phosphate + Pyridoxal | default | 3.1.3.74 | I6I73_11245 | -
Pyridoxine:NADP+ 4-oxidoreductase | H+ + NADPH + Pyridoxal → NADP+ + Pyridoxine | default | 1.1.1.65 | I6I73_06290 | -
Pyridoxine kinase | ATP + Pyridoxine → ADP + H+ + Pyridoxine 5'-phosphate | default | 2.7.1.35 | I6I73_11050 | -
Pyridoxine 5-phosphate phosphatase | H2O + Pyridoxine 5'-phosphate → Phosphate + Pyridoxine | default | 3.1.3.74 | - | -
Pyridoxine oxidase | O2 + Pyridoxine → Hydrogen peroxide + Pyridoxal | default | 1.1.3.12, 1.4.3.5 | I6I73_08080 | -
Ribose-1,5-bisphosphokinase | ATP + D-Ribose 1,5-bisphosphate → ADP + 5-Phospho-alpha-D-ribose 1-diphosphate | default | 2.7.4.23 | - | -
Ribonucleoside-diphosphate reductase (ADP) | ADP + Reduced thioredoxin → DADP + H2O + Oxidized thioredoxin | default | 1.17.4.1 | I6I73_07905 or I6I73_08535 or I6I73_10005 or I6I73_10590 or I6I73_10600 or (I6I73_10010 and I6I73_10020) or (I6I73_10010 and I6I73_10590) | -
Ribonucleoside-diphosphate reductase (GDP) | GDP + Reduced thioredoxin → DGDP + H2O + Oxidized thioredoxin | default | 1.17.4.1 | I6I73_07905 or I6I73_08535 or I6I73_10005 or I6I73_10600 or (I6I73_10010 and I6I73_10020) or (I6I73_10010 and I6I73_10590) | -
Deoxyguanylate kinase (dGMP:ATP) | ATP + DGMP ⇌ ADP + DGDP | default | 2.7.4.12, 2.7.4.13, 2.7.4.8 | I6I73_01775 | -
Nucleoside-diphosphate kinase (ATP:dGDP) | ATP + DGDP ⇌ ADP + DGTP | default | 2.7.4.6 | I6I73_10695 | -
Nucleoside triphosphate pyrophosphorylase (dgtp) | DGTP + H2O → DGMP + H+ + Diphosphate | default | 3.6.1.-, 3.6.1.19, 3.6.1.9 | I6I73_07330 or I6I73_03180 | -
Nucleoside triphosphate tripolyhydrolase | DGTP + H2O → Deoxyguanosine + Inorganic triphosphate | default | 3.1.5.1 | I6I73_11110 | -
Ribonucleoside-diphosphate reductase (UDP) | Reduced thioredoxin + UDP → DUDP + H2O + Oxidized thioredoxin | default | 1.17.4.1 | I6I73_07905 or I6I73_08535 or I6I73_10005 or I6I73_10590 or I6I73_10600 or (I6I73_10010 and I6I73_10020) or (I6I73_10010 and I6I73_10590) | -
Ribonucleoside triphosphate reductase  ATP | ATP + Reduced thioredoxin → DATP + H2O + Oxidized thioredoxin | default | 1.17.4.2 | I6I73_10005 or I6I73_05740 | -
Ribonucleoside triphosphate reductase  GTP | GTP + Reduced thioredoxin → DGTP + H2O + Oxidized thioredoxin | default | 1.17.4.2 | I6I73_10005 or I6I73_05740 | -
Sulfate adenylyltransferase | ATP + H+ + Sulfate → Adenosine 5'-phosphosulfate + Diphosphate | default | 2.7.7.4 | I6I73_09055 and I6I73_09060 | -
Adenylyl-sulfate kinase | Adenosine 5'-phosphosulfate + ATP → ADP + H+ + 3'-Phosphoadenylyl sulfate | default | 2.7.1.25 | I6I73_09060 | -
3'-Phospho-5'-adenylyl sulfate 3'-phosphohydrolase | H2O + 3'-Phosphoadenylyl sulfate → Adenosine 5'-phosphosulfate + Phosphate | default | 3.1.3.7 | I6I73_03750 | -
Phosphoadenylyl-sulfate reductase (thioredoxin) | 3'-Phosphoadenylyl sulfate + Reduced thioredoxin → 2 H+ + Adenosine 3',5'-bisphosphate + Sulfite + Oxidized thioredoxin | default | 1.8.4.8 | I6I73_07905 or I6I73_08535 or I6I73_09050 | -
D sorbitol dehydrogenase  D fructose producing | NAD+ + D-Sorbitol → D-Fructose + H+ + NADH | default | 1.1.1.14, 1.1.1.15 | I6I73_11710 | -
Hexokinase (D-fructose:ATP) | ATP + D-Fructose → ADP + D-Fructose 6-phosphate + H+ | default | 2.7.1.1, 2.7.1.4 | I6I73_05615 | -
Succinyl-diaminopimelate desuccinylase | H2O + N-Succinyl-LL-2,6-diaminoheptanedioate → LL-2,6-Diaminoheptanedioate + Succinate | default | 3.5.1.18 | I6I73_07310 or I6I73_02770 | -
Diaminopimelate epimerase | LL-2,6-Diaminoheptanedioate ⇌ Meso-2,6-Diaminoheptanedioate | default | 5.1.1.7 | I6I73_00140 | -
Diaminopimelate decarboxylase | Meso-2,6-Diaminoheptanedioate + H+ → CO2 + L-Lysine | default | 4.1.1.20 | I6I73_02490 | -
Lysine decarboxylase | H+ + L-Lysine → 1,5-Diaminopentane + CO2 | default | 4.1.1.18 | I6I73_02765 | -
O succinylhomoserine lyase  elimination   reversible | H2O + O-Succinyl-L-homoserine → 2-Oxobutanoate + H+ + Ammonium + Succinate | default | 2.5.1.48, 4.2.99.9, 4.3.1.- | I6I73_10420 | -
Thiamine diphosphokinase | ATP + Thiamin → AMP + H+ + Thiamine diphosphate | default | 2.7.6.2 | I6I73_01110 | -
Thiamin pyrophosphatase | H2O + Thiamine diphosphate → H+ + Phosphate + Thiamin monophosphate | default | 3.6.1.-, 3.6.1.15 | I6I73_07940 or I6I73_10090 | -
Thiamine-phosphate kinase | ATP + Thiamin monophosphate → ADP + Thiamine diphosphate | default | 2.7.4.16 | I6I73_01875 | -
Thiamine-phosphate diphosphorylase | 2-Methyl-4-amino-5-hydroxymethylpyrimidine diphosphate + 4-Methyl-5-(2-phosphoethyl)-thiazole → Diphosphate + Thiamin monophosphate | default | 2.5.1.3 | I6I73_12095 | -
Trehalose-phosphatase | H2O + Alpha,alpha'-Trehalose 6-phosphate → Phosphate + Trehalose | default | 3.1.3.12 | I6I73_09645 | -
ATP maintenance requirement | ATP + H2O → ADP + H+ + Phosphate | default | 3.6.1.15, 3.6.1.3, 3.6.1.5, 3.6.1.8, 3.6.3.1, 3.6.3.10, 3.6.3.11, 3.6.3.12, 3.6.3.14, 3.6.3.15, 3.6.3.16, 3.6.3.17, 3.6.3.18, 3.6.3.19, 3.6.3.2, 3.6.3.20, 3.6.3.21, 3.6.3.22, 3.6.3.23, 3.6.3.24, 3.6.3.25, 3.6.3.26, 3.6.3.27, 3.6.3.28, 3.6.3.29, 3.6.3.3, 3.6.3.30, 3.6.3.31, 3.6.3.32, 3.6.3.33, 3.6.3.34, 3.6.3.35, 3.6.3.36, 3.6.3.37, 3.6.3.38, 3.6.3.39, 3.6.3.4, 3.6.3.40, 3.6.3.41, 3.6.3.42, 3.6.3.43, 3.6.3.44, 3.6.3.46, 3.6.3.47, 3.6.3.48, 3.6.3.49, 3.6.3.5, 3.6.3.50, 3.6.3.51, 3.6.3.52, 3.6.3.53, 3.6.3.54, 3.6.3.6, 3.6.3.7, 3.6.3.8, 3.6.3.9, 3.6.4.1, 3.6.4.10, 3.6.4.11, 3.6.4.12, 3.6.4.13, 3.6.4.2, 3.6.4.3, 3.6.4.4, 3.6.4.5, 3.6.4.6, 3.6.4.7, 3.6.4.8, 3.6.4.9 | - | -
4HGLSD | L 4 Hydroxyglutamate semialdehyde + H2O + NAD+ ⇌ L erythro 4 Hydroxyglutamate + 2 H+ + NADH | default | 1.2.1.88 | I6I73_09075 | -
3-hydroxyacyl-CoA dehydratase (3-hydroxyhexanoyl-CoA) | (S)-3-Hydroxyhexanoyl-CoA ⇌ H2O + Trans-Hex-2-enoyl-CoA | default | 4.2.1.17, 4.2.1.74 | I6I73_08330 or I6I73_03365 | -
3-hydroxyacyl-CoA dehydratase (3-hydroxyoctanoyl-CoA) | (S)-3-Hydroxyoctanoyl-CoA ⇌ H2O + Trans-Oct-2-enoyl-CoA | default | 4.2.1.17, 4.2.1.74 | I6I73_08330 or I6I73_03365 | -
3-hydroxyacyl-CoA dehydratase (3-hydroxytetradecanoyl-CoA) | (S)-3-Hydroxytetradecanoyl-CoA ⇌ H2O + Trans-Tetradec-2-enoyl-CoA | default | 4.2.1.17, 4.2.1.74 | I6I73_08330 or I6I73_03365 | -
Fatty-acid-CoA thioesterase (hexadecanoate) | H2O + Palmitoyl-CoA (n-C16:0CoA) → CoA + H+ + Hexadecanoate (n-C16:0) | default | 3.1.2.2, 3.1.2.22 | I6I73_09765 or I6I73_00665 | -
Fatty acid  CoA ligase  hexadecanoate | ATP + CoA + Hexadecanoate (n-C16:0) → AMP + Palmitoyl-CoA (n-C16:0CoA) + Diphosphate | default | 6.2.1.3 | I6I73_06180 | -
Glycerol-3-phosphatase | Glycerol 3-phosphate + H2O → Glycerol + Phosphate | default | 3.1.3.2, 3.1.3.21 | I6I73_01085 or I6I73_11245 | -
Glycerol kinase | ATP + Glycerol → ADP + Glycerol 3-phosphate + H+ | default | 2.7.1.30 | I6I73_08755 | -
3-hydroxyacyl-CoA dehydrogenase (3-oxohexanoyl-CoA) | 3-Oxohexanoyl-CoA + H+ + NADH ⇌ (S)-3-Hydroxyhexanoyl-CoA + NAD+ | default | 1.1.1.211, 1.1.1.35 | I6I73_08315 or I6I73_04595 | -
3-hydroxyacyl-CoA dehydrogenase (3-oxohexanoyl-CoA) | (S)-3-Hydroxyhexanoyl-CoA + NAD+ → 3-Oxohexanoyl-CoA + H+ + NADH | default | 1.1.1.211, 1.1.1.35 | I6I73_03340 | -
3-hydroxyacyl-CoA dehydrogenase (3-oxooctanoyl-CoA) | 3-Oxooctanoyl-CoA + H+ + NADH ⇌ (S)-3-Hydroxyoctanoyl-CoA + NAD+ | default | 1.1.1.211, 1.1.1.35 | I6I73_08315 or I6I73_04595 | -
3-hydroxyacyl-CoA dehydrogenase (3-oxooctanoyl-CoA) | (S)-3-Hydroxyoctanoyl-CoA + NAD+ → 3-Oxooctanoyl-CoA + H+ + NADH | default | 1.1.1.211, 1.1.1.35 | I6I73_03340 | -
3-hydroxyacyl-CoA dehydrogenase (3-oxododecanoyl-CoA) | 3-Oxododecanoyl-CoA + H+ + NADH ⇌ (S)-3-Hydroxydodecanoyl-CoA + NAD+ | default | 1.1.1.211, 1.1.1.35 | I6I73_08315 or I6I73_04595 | -
3-hydroxyacyl-CoA dehydrogenase (3-oxododecanoyl-CoA) | (S)-3-Hydroxydodecanoyl-CoA + NAD+ → 3-Oxododecanoyl-CoA + H+ + NADH | default | 1.1.1.211, 1.1.1.35 | I6I73_03340 | -
3-hydroxyacyl-CoA dehydrogenase (3-oxotetradecanoyl-CoA) | 3-Oxotetradecanoyl-CoA + H+ + NADH ⇌ (S)-3-Hydroxytetradecanoyl-CoA + NAD+ | default | 1.1.1.211, 1.1.1.35 | I6I73_08315 or I6I73_04595 | -
3-hydroxyacyl-CoA dehydrogenase (3-oxotetradecanoyl-CoA) | (S)-3-Hydroxytetradecanoyl-CoA + NAD+ → 3-Oxotetradecanoyl-CoA + H+ + NADH | default | 1.1.1.211, 1.1.1.35 | I6I73_03340 | -
L hydroxyproline reductase  NADP | L 1 Pyrroline 3 hydroxy 5 carboxylate + 2 H+ + NADPH ⇌ Trans 4 Hydroxy L proline + NADP+ | default | 1.5.1.12, 1.5.1.2 | - | -
Trans-4-Hydroxy-L-proline:NAD+ 5-oxidoreductase Arginine and proline metabolism EC:1.5.1.2 | Trans 4 Hydroxy L proline + NAD+ ⇌ L 1 Pyrroline 3 hydroxy 5 carboxylate + 2 H+ + NADH | default | 1.5.1.12, 1.5.1.2 | I6I73_09075 | -
L-1-pyrroline-3-hydroxy-5-carboxylate dehydrogenase | L 1 Pyrroline 3 hydroxy 5 carboxylate + 2 H2O + NAD+ → L erythro 4 Hydroxyglutamate + H+ + NADH | default | 1.2.1.88, 1.5.1.12 | I6I73_09075 | -
PHCHGS | L 1 Pyrroline 3 hydroxy 5 carboxylate + H2O + H+ ⇌ L 4 Hydroxyglutamate semialdehyde | default | - | - | -
Hypothetical enyme | H2O + Pyridoxamine 5'-phosphate → Phosphate + Pyridoxamine | default | 3.1.3.74 | - | -
Pyridoxamine kinase | ATP + Pyridoxamine → ADP + H+ + Pyridoxamine 5'-phosphate | default | 2.7.1.35 | I6I73_11050 | -

Subsystem: Metabolic pathways